# universal stress protein E
KEGG ortholog K14055
Symbol: uspE

## Functional classification
* KEGG Orthology (KO) > Not Included in Pathway or Brite > Unclassified: signaling and cellular processes > Signaling proteins

## Genes in model organisms
* Escherichia coli K-12 MG1655: uspE
* Pseudomonas aeruginosa PAO1: PA4328

## Cross-references
* COG: COG0589

## References
* Gustavsson N et al. The universal stress protein paralogues of Escherichia coli are co-ordinately regulated and co-operate in the defence against DNA damage. Mol Microbiol 43:107-17 (2002) doi:10.1046/j.1365-2958.2002.02720.x
